ROP signaling pathways
ROP GTPases Structure-Function and Signaling Pathways. Gil Feiguelman, et al. Plant Physiol. 2018 Jan;176(1):57-79. PMC5761820, Figure 1

ROP signaling pathways. A, ROP activation/deactivation cycles. ROPs cycle between a GTP-bound active state and a GDP-bound inactive state. Activation is regulated by ROP-specific GEFs, inactivation is enhanced by ROP-specific GAPs, and recycling of type I ROPs between the cytosol and the plasma membrane is facilitated by RhoGDIs. Some GEFs are activated by peptide-activated, plasma membrane-associated RLKs. ROPs also are up-regulated by auxin by an as yet unknown pathway (dashed arrow) and inactivated by ABA, which enhances the degradation of ROPGEFs. B, The Dock family GEF homolog SPK1 is associated with the WAVE complex. Upon activation, ROP-GTP interacts with the WAVE SRA1 subunit and possibly other subunits, resulting in WAVE activation. Activated WAVE activates actin nucleation/branching induced by Arp2/3. C, ROP downstream signaling. ROP regulated pathways and known effectors. The dashed arrow indicates uncertainty regarding the cellular targets of ROP. CPL1 is regulated by ROP signaling but does not interact physically with ROPs. TOR interacts weakly with GTP-bound ROP2 and more strongly with the GDP-bound form.

Possible Homo sapiens genes, matched automatically to the figure's text: WASF1, RORC, RPS4X, TXK, ACTG2, DSTN, ARHGAP32, ABI2, ACTA1, ACTA2, RASA1, ACTB, ACTC1, ACTG1, ABI1
